Reaction: disodium selenite pentahydrate [side 1] = disodium selenite pentahydrate [side 2]
Mass and charge balanced. Transport between compartments.
Compounds:
- disodium selenite pentahydrate (MNXM511526; chebi:131361), H10Na2O8Se, charge 0, SMILES O=[Se]([O-])[O-].[H]O[H].[H]O[H].[H]O[H].[H]O[H].[H]O[H].[Na+].[Na+]

The same reaction in each source database:
- ModelSEED: Sodium selenite pentahydrate [inside] = Sodium selenite pentahydrate [outside]

Names: TrnRxn_cpd30669

Source identifiers: ModelSEED rxn39228
MetaNetX MNXR182831
